Kinase signaling and targeted therapy for primary myelofibrosis
Kinase signaling and targeted therapy for primary myelofibrosis. Qiong Yang, et al. Exp Hematol. ;48:32-38. PMC5362340, F1

Aurora A kinase, JAK-STAT and RhoA/ROCK pathway are important pathways regulating the proliferation, surivival, differentiation, enomitosis and proplatelet formation of megakaryocytes. Mutations of proteins are indicated by stars.

Candidate Homo sapiens genes, from OCR of the figure and alias matching: MPL, JAK2, PAK1, TPX2, CDK1, BORA, CALR, STAT3, AURKA, RHOA
